Madecassic Acid Ameliorates the Progression of Osteoarthritis: An in vitro and in vivo Study
Madecassic Acid Ameliorates the Progression of Osteoarthritis: An in vitro and in vivo Study. Xuejie Fu, et al. Drug Des Devel Ther. 2022;16:3793-3804. PMC9636860, F6

Schematic illustration of the potential protective mechanism of MA in OA. On the one hand, MA inhibited the activation of NF-κB signaling pathways which induced by IL-1β. (labeled as “a” in red font). On the other hand, MA could promote the PI3K/AKT pathway which inhibited by IL-1β, (labeled as “b” in blue font). MA’s inhibition effect on NF-κB pathway was stronger than the promotion effect on PI3K/AKT, and finally resulting in the inflammation inhibition and ECM anabolism in IL-1β-induced chondrocyte.

Candidate Homo sapiens genes, from OCR of the figure and alias matching: NFKBIA, IL18, RELA, SYT1, GORASP1, WNK1, IL1B, MMP1, MMP2, MMP3, MMP7, MMP8, MMP9, MMP10, MMP11, MMP12, MMP13, MMP14, MMP15, MMP16, MMP17, MMP19, MMP20, MMP21, MMP23B, MMP24, MMP25, MMP26, MMP27, MMP28, PIK3CA, PIK3CB, PIK3CD, PIK3CG, PIK3R3, PIK3R4, PIK3R5, PIK3R6, PIK3R1, PIK3R2, AKT1, AKT2, AKT3, APP, SUCLA2
